Target: AMOT
Organism: Homo sapiens
Identifier: Q4VCS5
Protein name: Angiomotin

Regulation collected from pathway and interaction resources:
1. NF2 (Merlin) inhibits AMOT [HINT, HuRI, IntAct, KEGG, Lit-BM-17; PMID 19615732, 21481793, 24366813, 26045165, 33961781, 23414517, 26549023]
2. LATS2 (Serine/threonine-protein kinase LATS2) activates AMOT [HINT, PhosphoSite, SIGNOR, iPTMnet; PMID 24101513, 24106267, 24225952]
3. LATS1 (Serine/threonine-protein kinase LATS1) activates AMOT [HINT, PhosphoSite, SIGNOR; PMID 24101513, 24366813]
4. ATM (Serine-protein kinase ATM) acts on AMOT [SPIKE; PMID 17525332]
5. PRKCI (Protein kinase C iota type) acts on AMOT [KEGG, PhosphoSite, Sparser; PMID 27321186]
6. WWP1 (NEDD4-like E3 ubiquitin-protein ligase WWP1) activates AMOT [SIGNOR; PMID 24101513]
7. Signalling regulators without a cited paper, each acts on AMOT: CDK2 [PhosphoSite, iPTMnet]
8. hsa-miR-205-5p targets the mRNA of AMOT [miRTarBase; PMID 37545216]
9. hsa-miR-497 targets the mRNA of AMOT [miRTarBase; PMID 26855583]
10. Phosphorylation at Ser175 by LATS2 [PhosphoSite, SIGNOR; PMID 24101513]; LATS1 [PhosphoSite, SIGNOR; PMID 24101513]
11. Phosphorylation at Thr536 by PRKCI [PhosphoSite]
12. Phosphorylation at Ser538 by PRKCI [PhosphoSite]
13. Phosphorylation at Thr750 by PRKCI [PhosphoSite, Sparser; PMID 27321186]
14. Phosphorylation at Ser847 by CDK2 [PhosphoSite]
15. Phosphorylation at Thr848 by CDK2 [PhosphoSite]
16. Phosphorylation at Ser852 by CDK2 [PhosphoSite]
17. Phosphorylation at Ser855 by CDK2 [PhosphoSite]
18. Binding partners, no direction known: AMOT [HINT, HuRI; PMID 19615732, 34284061]; LURAP1 [HINT, HuRI, IntAct; PMID 33961781, 31515488]; MAGEA4 [HINT, HuRI, IntAct; PMID 33961781, 31515488]; MED4 [HINT, HuRI; PMID 25281560, 33961781]; MPDZ [HINT, KEGG; PMID 19615732, 24255178, 33961781]; PALS1 [HINT, KEGG; PMID 19615732, 21481793, 24255178, 24366813, 33961781]; PLG [HPRD, Lit-BM-17; PMID 11257124]; PRKAA2 [HINT, HuRI; PMID 20562859]

Intercellular roles and location: extracellular, intracellular, tight junction